Reaction catalysed:
- thiamine triphosphate + H2O = thiamine diphosphate + phosphate + H(+)
Rhea reactions: thiamine triphosphate + H2O = thiamine diphosphate + phosphate + H(+) (RHEA:11744)
Cofactors recorded on its proteins: Mg(2+) (5)

Swiss-Prot proteins (5 in 5 organisms):
- Bos taurus (Bovine): THTPA (Q8MKF1)
- Homo sapiens (Human): THTPA (Q9BU02)
- Macaca fascicularis (Crab-eating macaque) (Cynomolgus monkey): THTPA (Q9BGW0)
- Mus musculus (Mouse): Thtpa (Q8JZL3)
- Rattus norvegicus (Rat): Thtpa (Q8CGV7)

This is EC 3.6.1.28, thiamine-triphosphatase.
Other names: ThTPase
Class: Hydrolases (EC 3.-.-.-) > Acting on acid anhydrides (EC 3.6.-.-) > In phosphorus-containing anhydrides (EC 3.6.1.-)
